Tryparedoxin (cpd16464) in ModelSEED biochemistry

formula C8H13O2, charge -1, mass 141.0

KEGG C16663

Formed in:
- TSH + Tryparedoxin disulfide <=> 2 H+ + TSST + Tryparedoxin (rxn12051)
- H2O + 2'-Deoxyribonucleoside diphosphate + Tryparedoxin disulfide <=> 2 H+ + Ribonucleoside diphosphate + Tryparedoxin (rxn12053, EC 1.17.4.1)
Consumed in:
- 2 H+ + ROOH + Tryparedoxin <=> H2O + ROH + Tryparedoxin disulfide (rxn12050, EC 1.11.1.-, 1.11.1.15)